Antigens, Bacterial
Rattus norvegicus, Comparative Toxicogenomics Database, MeSH D000942

Interactions in context:
- [Antigens, Bacterial co-treated with Allergens] results in increased expression of and results in increased activity of RHOA protein (PMID 18391481)
- [[Antigens, Bacterial co-treated with Allergens] results in increased expression of and results in increased activity of RHOA protein] which results in increased susceptibility to Acetylcholine (PMID 18391481)
- [Antigens, Bacterial co-treated with Allergens] results in increased expression of RHOA mRNA (PMID 18391481)
- Beclomethasone inhibits the reaction [[Antigens, Bacterial co-treated with Allergens] results in increased expression of and results in increased activity of RHOA protein] (PMID 18391481)
- Beclomethasone inhibits the reaction [[[Antigens, Bacterial co-treated with Allergens] results in increased expression of and results in increased activity of RHOA protein] which results in increased susceptibility to Acetylcholine] (PMID 18391481)
- Beclomethasone inhibits the reaction [[Antigens, Bacterial co-treated with Allergens] results in increased expression of RHOA mRNA] (PMID 18391481)
- Prednisolone inhibits the reaction [[Antigens, Bacterial co-treated with Allergens] results in increased expression of and results in increased activity of RHOA protein] (PMID 18391481)
- Prednisolone inhibits the reaction [[[Antigens, Bacterial co-treated with Allergens] results in increased expression of and results in increased activity of RHOA protein] which results in increased susceptibility to Acetylcholine] (PMID 18391481)
- Prednisolone inhibits the reaction [[Antigens, Bacterial co-treated with Allergens] results in increased expression of RHOA mRNA] (PMID 18391481)

Effects on cell and tissue processes:
- [Antigens, Bacterial co-treated with Antigens, Helminth] affects the reaction [Nitroprusside results in increased vasodilation], in Nasal Septum, Veins (PMID 21108952)
- Antigens, Helminth affects the reaction [[Antigens, Bacterial co-treated with Antigens, Helminth] affects the reaction [Nitroprusside results in increased vasodilation]], in Nasal Septum, Veins (PMID 21108952)
- Glyburide inhibits the reaction [Antigens, Helminth affects the reaction [[Antigens, Bacterial co-treated with Antigens, Helminth] affects the reaction [Nitroprusside results in increased vasodilation]]], in Nasal Septum, Veins (PMID 21108952)
- Tetraethylammonium inhibits the reaction [Antigens, Helminth affects the reaction [[Antigens, Bacterial co-treated with Antigens, Helminth] affects the reaction [Nitroprusside results in increased vasodilation]]], in Nasal Septum, Veins (PMID 21108952)
